Candidate Homo sapiens genes, from OCR of the figure and alias matching: COQ2, COQ3, COQ6, PPT1, COQ7, COQ5, COQ4, COQ9

Caption: At least ten genes, three of which have unassigned roles, are responsible for CoQ biosynthesis in S. pombe. All of these S. pombe enzymes have human counterparts, but A. thaliana lacks Coq7 and a component of the prenyl diphosphate synthase in this plant species differs from that in S. pombe and humans. The functions of Coq4 and Coq9 are currently unknown. Coq8 is a protein kinase that regulates the stability of Coq proteins in S. cerevisiae. The involvement of pABA in the CoQ pathway in S. pombe, human and A. thaliana has not yet been established. For simplicity, ARH1 and YAH1, which are involved in CoQ synthesis through the regulation of Coq6 in S. cerevisiae, are not shown.
Paper: Functional Conservation of Coenzyme Q Biosynthetic Genes among Yeasts, Plants, and Humans. Kazuhiro Hayashi, et al. PLoS One. 2014;9(6):e99038. PMC4049637, Figure 1
Pathway figure: Functional Conservation of Coenzyme Q Biosynthetic Genes among Yeasts, Plants, and Humans
